Ru 360
Mus musculus, Comparative Toxicogenomics Database, MeSH C112020

Ru 360 results in decreased expression of protein:
- Star (PMID 16469751)

Interactions in context:
- Ru 360 inhibits the reaction [mono-(2-ethylhexyl)phthalate results in increased expression of BAX protein] (PMID 39307383)
- Ru 360 inhibits the reaction [mono-(2-ethylhexyl)phthalate results in decreased expression of BCL2 protein] (PMID 39307383)
- Ru 360 inhibits the reaction [mono-(2-ethylhexyl)phthalate results in increased cleavage of CASP3 protein] (PMID 39307383)
- Ru 360 inhibits the reaction [mono-(2-ethylhexyl)phthalate results in increased expression of DIABLO protein] (PMID 39307383)
- Ru 360 inhibits the reaction [mono-(2-ethylhexyl)phthalate results in increased expression of HMOX1 protein] (PMID 39307383)
- Ru 360 inhibits the reaction [mono-(2-ethylhexyl)phthalate results in increased expression of NFE2L2 protein] (PMID 39307383)
- Ru 360 inhibits the reaction [mono-(2-ethylhexyl)phthalate results in increased expression of NQO1 protein] (PMID 39307383)

Effects on cell and tissue processes:
- Ru 360 inhibits the reaction [mono-(2-ethylhexyl)phthalate results in increased apoptotic process], in Leydig Cells, Cell Line (PMID 39307383)
- Ru 360 inhibits the reaction [mono-(2-ethylhexyl)phthalate results in increased apoptotic process], in Sertoli Cells, Cell Line (PMID 39307383)
- Ru 360 affects the reaction [Adenosine Triphosphate affects mitochondrial calcium ion homeostasis], in Muscle Fibers, Skeletal, Cell Line, Mitochondria (PMID 34453993)
- Ru 360 affects the reaction [Adenosine Triphosphate affects mitochondrial calcium ion homeostasis], in Myoblasts, Cell Line, Mitochondria (PMID 34453993)
- Ru 360 affects the reaction [[sodium arsenite results in increased abundance of arsenite] which affects mitochondrial calcium ion homeostasis], in Muscle Fibers, Skeletal, Cell Line, Mitochondria (PMID 34453993)
- Ru 360 inhibits the reaction [mono-(2-ethylhexyl)phthalate results in decreased mitochondrion organization], in Leydig Cells, Cell Line, Mitochondria (PMID 39307383)
- Ru 360 inhibits the reaction [mono-(2-ethylhexyl)phthalate results in decreased mitochondrion organization], in Sertoli Cells, Cell Line, Mitochondria (PMID 39307383)
- Ru 360 inhibits the reaction [[[Adenosine Triphosphate co-treated with [sodium arsenite results in increased abundance of arsenite]] affects reactive oxygen species metabolic process] which results in increased abundance of Reactive Oxygen Species], in Myoblasts, Cell Line, Mitochondria (PMID 34453993)
- Ru 360 inhibits the reaction [[mono-(2-ethylhexyl)phthalate affects reactive oxygen species metabolic process] which results in increased abundance of Reactive Oxygen Species], in Leydig Cells, Cell Line, Intracellular Space (PMID 39307383)
- Ru 360 inhibits the reaction [[mono-(2-ethylhexyl)phthalate affects reactive oxygen species metabolic process] which results in increased abundance of Reactive Oxygen Species], in Sertoli Cells, Cell Line, Intracellular Space (PMID 39307383)
- Ru 360 inhibits the reaction [[[sodium arsenite results in increased abundance of arsenite] which affects reactive oxygen species metabolic process] which results in increased abundance of Reactive Oxygen Species], in Muscle Fibers, Skeletal, Cell Line, Intracellular Space (PMID 34453993)
- Ru 360 inhibits the reaction [[[sodium arsenite results in increased abundance of arsenite] which affects reactive oxygen species metabolic process] which results in increased abundance of Reactive Oxygen Species], in Muscle Fibers, Skeletal, Cell Line, Mitochondria (PMID 34453993)
- Ru 360 inhibits the reaction [mono-(2-ethylhexyl)phthalate affects regulation of mitochondrial membrane potential], in Leydig Cells, Cell Line, Mitochondria (PMID 39307383)
- Ru 360 inhibits the reaction [mono-(2-ethylhexyl)phthalate affects regulation of mitochondrial membrane potential], in Sertoli Cells, Cell Line, Mitochondria (PMID 39307383)
